Design principle of reversible power generation
Intrinsic asymmetric iontronic-interfaces for giant power generation. Haiyan Wang, et al. Nat Commun. 2026;17(NA). PMC12877134, F1

Schematic illustration of the power-generating process through reversible interfacial-ion oscillation mediated by interfacial redox reaction. The AEPG is composed of IAIs and controllable energy-release gate. The IAIs facilitate ion-electron coupling interaction, and the energy-release gate optimizes the energy conversion pathway, synergistically ensuring giant electric output
